Dtnbp1 (MGI:MGI:2137586)
Organism: Mus musculus
Type: Gene Ontology causal activity model

Annotated activities:
- Dtnbp1 acts causally upstream of or within negative regulation of protein serine/threonine kinase activity (input Camk2a) [PMID 25297099]
- Dtnbp1 acts causally upstream of or within platelet dense granule organization [PMID 1936982]
- Dtnbp1 acts causally upstream of or within blood coagulation [PMID 1936982]
- Dtnbp1 acts causally upstream of or within negative regulation of protein binding (occurs in hippocampal neuron) [PMID 25297099]
- Dtnbp1 acts causally upstream of or within dendrite morphogenesis (occurs in hippocampal neuron) [PMID 25297099]
- Dtnbp1 acts causally upstream of or within muscle organ development [PMID 11316798]
Other statements:
- Dtnbp1 (located in plasma membrane) [PMID 11316798]
- Dtnbp1 (located in sarcoplasm) [PMID 14688250]